MNXR199917: reaction in the MetaNetX namespace

Reaction: sucrose + D-maltose = D-fructose + (2R,3S,4S,5R,6S)-2-(Hydroxymethyl)-6-[[(2R,3S,4S,5R,6R)-3,4,5-trihydroxy-6-[(2R,3S,4R,5R)-4,5,6-trihydroxy-2-(hydroxymethyl)oxan-3-yl]oxyoxan-2-yl]methoxy]oxane-3,4,5-triol
Mass and charge balanced.
EC numbers: 2.4.1.ev

The same reaction in each source database:
- MetaCyc RXN-23249: sucrose + maltose => D-fructofuranose + panose
